EC 2.8.3.12: glutaconate CoA-transferase (BRENDA)
BRENDA pathways: alanine metabolism; glutamate and glutamine metabolism; propanol degradation
KEGG pathways: Butanoate metabolism; Microbial metabolism in diverse environments; Propanoate metabolism; Pyruvate metabolism
MetaCyc pathways: L-glutamate degradation V (via hydroxyglutarate); L-glutamate degradation XI (reductive Stickland reaction); crotonate fermentation (to acetate and cyclohexane carboxylate); propanoate fermentation to 2-methylbutanoate; pyruvate fermentation to propanoate II (acrylate pathway)

Mack, M.; Buckel, W Conversion of glutaconate CoA-transferase from Acidaminococcus fermentans into an acyl-CoA hydrolase by site-directed mutagenesis (1997), FEBS Lett., 405, 209-212.
Organisms: Acidaminococcus fermentans
Reaction and mechanism: acetyl-CoA + (E)-glutaconate = acetate + glutaconyl-1-CoA (reaction mechanism)
Substrates and products: acetyl-CoA + (E)-glutaconate -> acetate + glutaconyl-1-CoA; glutaryl-CoA + acetate -> glutarate + acetyl-CoA; catalytic residue is E-54 of subunit B, catalytic mechanism
KM: 0.028 mM for glutaryl-CoA (pH 7, cosubstrate acetate, wild-type enzyme); 0.064 mM for glutaryl-CoA (pH 7, cosubstrate acetate, 65 kDa GctF fusion protein)
kcat: 39 s-1 for glutaryl-CoA (pH 7, cosubstrate acetate, 65 kDa GctF fusion protein); 140 s-1 for glutaryl-CoA (pH 7, cosubstrate acetate, wild-type enzyme)
Variants: E54A (mutation in the subunit GctB, inactive mutant); E54A (mutant without CoA-transferase or acyl-CoA hydrolase activity); E54D (mutation in the subunit GctB); E54D (mutation decreases CoA-transferase and increases acyl-CoA hydrolase activity, mechanism, mutant catalyses the hydrolysis of glutaryl-CoA, acetyl-CoA and 3-butenoyl-CoA, mutant Escherichia coli strain shows reduced growth rate after induction); E54N (mutation in the subunit GctB, inactive mutant); E54N (mutant without CoA-transferase or acyl-CoA hydrolase activity)
Subunits: octamer ((alphabeta)4)
pH optimum: 7 (assay at)
Crystal structure: betaE54D mutant enzyme, expressed in Escherichia coli
Cloning: overexpression of betaE54N and betaE54A mutant enzyme in Escherichia coli, fusion of the genes gctA and gctB, encoding the 2 subunits of Gct, yields GctF, which is expressed in Escherichia coli as a 65 kDa protein with 30% of wild-type activity; overexpression of wild-type and betaE54D mutant enzyme in Escherichia coli
Purification: betaE54D mutant enzyme and 65 kDa GctF fusion protein, expressed in Escherichia coli

Buckel, W.; Dorn, U.; Semmler, R. Glutaconate CoA-transferase from Acidaminococcus fermentans (1981), Eur. J. Biochem., 118, 315-321.
Organisms: Acidaminococcus fermentans, no activity in Clostridium tetanomorphum, no activity in Clostridium tetanomorphum H1, [Clostridium] sporosphaeroides, [Clostridium] symbiosum, [Clostridium] symbiosum HB 25
Protein: ATCC 25085 [Acidaminococcus fermentans]; NCIB 10672 [[Clostridium] sporosphaeroides]; HB 25 [[Clostridium] symbiosum, [Clostridium] symbiosum HB 25]
Reaction and mechanism: acetyl-CoA + (E)-glutaconate = acetate + glutaconyl-1-CoA (ping-pong mechanism) [Acidaminococcus fermentans]
Natural substrates and products: acetyl-CoA + (E)-glutaconate -> acetate + glutaconyl-1-CoA (involved in glutamate fermentation via hydroxyglutarate pathway, activates glutaconate to glutaconyl-CoA prior to glutaconate decarboxylation) [Acidaminococcus fermentans]; not involved in the dehydration of (R)-2-hydroxyglutarate to glutaconate [Acidaminococcus fermentans]
Substrates and products: acetyl-CoA + (E)-glutaconate -> acetate + glutaconyl-1-CoA [[Clostridium] sporosphaeroides, [Clostridium] symbiosum, [Clostridium] symbiosum HB 25]; acetyl-CoA + (E)-glutaconate -> acetate + glutaconyl-1-CoA (very good substrate, broad substrate specificity) [Acidaminococcus fermentans]; acetyl-CoA + (E)-glutaconate <=> acetate + glutaconyl-1-CoA (very good substrate, broad substrate specificity) [Acidaminococcus fermentans]; acetyl-CoA + (E)-glutaconate -> acetate + glutaconyl-1-CoA (removal of 3'-phospho group from acetyl-CoA leads to reduced activity) [Acidaminococcus fermentans]; acetyl-CoA + (E)-glutaconate <=> acetate + glutaconyl-1-CoA (removal of 3'-phospho group from acetyl-CoA leads to reduced activity) [Acidaminococcus fermentans]; acetyl-CoA + (R)-2-hydroxyglutarate -> acetate + (R)-2-hydroxyglutaryl-1-CoA (product: in vitro formation of both isomers: (R)-2-hydroxyglutaryl-1-CoA and (R)-2-hydroxyglutaryl-5-CoA, the 1-isomer is kinetically favoured, the 5-isomer is thermodynamically favoured) [Acidaminococcus fermentans]; acetyl-CoA + acrylate -> acrylyl-CoA + acetate (poor substrate) [Acidaminococcus fermentans]; acetyl-CoA + crotonate -> crotonyl-CoA + acetate (poor substrate) [Acidaminococcus fermentans]; acetyl-CoA + isocrotonate -> isocrotonyl-CoA + acetate (poor substrate) [Acidaminococcus fermentans]; glutaconyl-CoA + (R)-2-hydroxyglutarate -> glutaconate + (R)-2-hydroxyglutaryl-CoA (very good substrate; product: generation of both isomers: (R)-2-hydroxyglutaryl-1-CoA and (R)-2-hydroxyglutaryl-5-CoA) [Acidaminococcus fermentans]; glutaconyl-CoA + (S)-2-hydroxyglutarate -> glutaconate + (S)-2-hydroxyglutaryl-CoA (at 60% of the rate with (R)-isomer or glutarate) [Acidaminococcus fermentans]; glutaconyl-CoA + 3-hydroxyglutarate -> glutaconate + 3-hydroxyglutaryl-CoA (at 20% of the rate with glutarate) [Acidaminococcus fermentans]; glutaconyl-CoA + adipate -> glutaconate + adipyl-CoA (at 60% of the rate with glutarate) [Acidaminococcus fermentans]; glutaconyl-CoA + butyrate -> butyryl-CoA + glutaconate [Acidaminococcus fermentans]; glutaconyl-CoA + glutarate -> glutaconate + glutaryl-CoA (very good substrate) [Acidaminococcus fermentans]; glutaconyl-CoA + propionate -> propanoyl-CoA + glutaconate (moderate substrate) [Acidaminococcus fermentans]; glutaryl-CoA + acetate <=> glutarate + acetyl-CoA [Acidaminococcus fermentans]; no substrates: (Z)-glutaconate, acetyl-4'-phosphopantetheine, C4-dicarboxylic acids, reverse reaction not with glutamate, 2-oxoglutarate, succinate, malate or citrate [Acidaminococcus fermentans]
Inhibitors (-): 4-hydroxymercuribenzoate (0.2 mM, at 37°C, 2 min, 80% loss of activity, 2-mercaptoethanol partially restores activity) [Acidaminococcus fermentans]; not inhibited by 2 mM iodoacetate, 2 mM iodoacetamide or 1 mM 5,5-dithiobis(2-nitrobenzoate) [Acidaminococcus fermentans]; NaBH4 (10 mM, in presence of 0.4 mM glutyral-CoA, at 25°C, 30 min, almost complete inhibition) [Acidaminococcus fermentans]
KM: 0.015 mM for glutaryl-CoA (pH 7, 25°C, cosubstrate acetate) [Acidaminococcus fermentans]; 0.017 mM for glutaconyl-CoA (cosubstrate glutarate) [Acidaminococcus fermentans]; 0.17 mM for acetyl-CoA (cosubstrate glutaconate) [Acidaminococcus fermentans]; 0.2 mM for glutaconate (pH 7, 25°C, cosubstrate acetyl-CoA) [Acidaminococcus fermentans]; 0.7 mM for Glutarate (cosubstrate glutaconyl-CoA) [Acidaminococcus fermentans]; 1.5 mM for (R)-2-hydroxyglutarate (cosubstrate glutaconyl-CoA) [Acidaminococcus fermentans]; 8 mM for adipate (cosubstrate glutaconyl-CoA) [Acidaminococcus fermentans]; 10 mM for Acrylate (cosubstrate acetyl-CoA) [Acidaminococcus fermentans]; 13 mM for 3-hydroxyglutarate (cosubstrate glutaconyl-CoA) [Acidaminococcus fermentans]; 14 mM for (S)-2-hydroxyglutarate (cosubstrate glutaconyl-CoA) [Acidaminococcus fermentans]; 16 mM for propionate (cosubstrate glutaconyl-CoA) [Acidaminococcus fermentans]; 26 mM for acetate (cosubstrate glutaconyl-CoA) [Acidaminococcus fermentans]; 100 mM for isocrotonate (cosubstrate acetyl-CoA) [Acidaminococcus fermentans]; 150 mM for Butyrate (cosubstrate glutaconyl-CoA) [Acidaminococcus fermentans]; 500 mM for crotonate (cosubstrate acetyl-CoA) [Acidaminococcus fermentans]
Subunits: octamer (alpha4beta4, 4 * 32000 + 4 * 34000, SDS-PAGE) [Acidaminococcus fermentans]
Molecular weight: 32000 Da (alpha4beta4, 4 * 32000 + 4 * 34000, SDS-PAGE) [Acidaminococcus fermentans]; 34000 Da (alpha4beta4, 4 * 32000 + 4 * 34000, SDS-PAGE) [Acidaminococcus fermentans]; 275000 Da (gel filtration) [Acidaminococcus fermentans]
pH optimum: 7 (assay at) [Acidaminococcus fermentans]; 7 (optimum, glutaconyl-CoA + acetate) [Acidaminococcus fermentans]
pH range: 5.6-7.4 (about 70% of maximal activity at pH 5.6 and 7.4) [Acidaminococcus fermentans]; 8.5 (about 10% of maximal activity at pH 8.5) [Acidaminococcus fermentans]
Temperature optimum: 25 °C (assay at) [[Clostridium] sporosphaeroides, [Clostridium] symbiosum, Acidaminococcus fermentans]
Storage: 4°C, crystalline suspension in ammonium sulfate, 2 years, stable [Acidaminococcus fermentans]

Klees, A.G.; Buckel, W. Synthesis and properties of (R)-2-hydroxyglutaryl-1-CoA. (R)-2-hydroxyglutaryl-5-CoA, an erroneous product of glutaconate CoA-transferase (1991), Biol. Chem. Hoppe-Seyler, 372, 319-324.
Organisms: Acidaminococcus fermentans
Substrates and products: acetyl-CoA + (E)-glutaconate -> acetate + glutaconyl-1-CoA (product: only 1-isomer is formed); acetyl-CoA + (R)-2-hydroxyglutarate <=> acetate + (R)-2-hydroxyglutaryl-1-CoA (product: in vitro formation of both isomers: (R)-2-hydroxyglutaryl-1-CoA and (R)-2-hydroxyglutaryl-5-CoA, the 1-isomer is kinetically favoured, the 5-isomer is thermodynamically favoured); acetyl-CoA + (R)-2-hydroxyglutarate <=> acetate + (R)-2-hydroxyglutaryl-1-CoA (product: product in vivo, 5-isomer only occurs in vitro, (R)-2-hydroxyglutaryl-1-CoA is an excellent substrate in the reverse reaction); glutaconyl-CoA + (R)-2-hydroxyglutarate -> glutaconate + (R)-2-hydroxyglutaryl-CoA (product: formation of the 5-isomer, not of the 1-isomer); no substrate: lactone-CoA
KM: 0.035 mM for (R)-2-hydroxyglutaryl-1-CoA (pH 7, 37°C, cosubstrate acetate)
pH optimum: 7 (assay at)
Temperature optimum: 37 °C (assay at)

Mack, M.; Bendrat, K.; Zelder, O.; Eckel, E.; Linder, D.; Buckel, W. Location of the two genes encoding glutaconate coenzyme A-transferase at the beginning of the hydroxyglutarate operon in Acidaminococcus fermentans (1994), Eur. J. Biochem., 226, 41-51.
Organisms: Acidaminococcus fermentans
Protein: gctA (Q59111), gctB (Q59112) (5-part of the hydroxyglutarate operon with gctAB genes encoding Gct, ATCC 25085)
Natural substrates and products: acetyl-CoA + (R)-2-hydroxyglutarate -> acetate + (R)-2-hydroxyglutaryl-CoA (involved in the conversion of (R)-2-hydroxyglutarate to crotonyl-CoA in the pathway of glutamate fermentation)
Substrates and products: acetyl-CoA + (E)-glutaconate -> acetate + glutaconyl-1-CoA; acetyl-CoA + (R)-2-hydroxyglutarate -> acetate + (R)-2-hydroxyglutaryl-1-CoA; glutaryl-CoA + acetate -> glutarate + acetyl-CoA; residue E-54 of the small subunit GctB is directly involved in catalysis
Subunits: octamer (alpha4beta4, 4 * 36000 + 4 * 29000, GctA and GctB, SDS-PAGE); octamer (alpha4beta4, 4 * 35725 + 4 * 29168, GctA and GctB, calculated from the DNA sequences)
Molecular weight: 29000 Da (alpha4beta4, 4 * 36000 + 4 * 29000, GctA and GctB, SDS-PAGE); 29168 Da (alpha4beta4, 4 * 35725 + 4 * 29168, GctA and GctB, calculated from the DNA sequences); 35725 Da (alpha4beta4, 4 * 35725 + 4 * 29168, GctA and GctB, calculated from the DNA sequences); 36000 Da (alpha4beta4, 4 * 36000 + 4 * 29000, GctA and GctB, SDS-PAGE)
Crystal structure: native and recombinant enzyme, expressed in Escherichia coli
Cloning: gctAB genes encoding the two subunits GctA and GctB are cloned, sequenced and overexpressed together in Escherichia coli DH5alpha, the two genes are located at the beginning of the hydroxyglutarate operon, GctA: 320 amino acids protein, GctB: 266 amino acids protein
Purification: native and recombinant enzyme, expressed in Escherichia coli

Mack, M.; Buckel, W. Identification of glutamate beta54 as the covalent-catalytic residue in the active site of glutaconate CoA-transferase from Acidaminococcus fermentans (1995), FEBS Lett., 357, 145-148.
Organisms: Acidaminococcus fermentans
Natural substrates and products: acetyl-CoA + (R)-2-hydroxyglutarate -> acetate + (R)-2-hydroxyglutaryl-CoA (in the course of glutamate fermentation)
Substrates and products: acetyl-CoA + (E)-glutaconate -> acetate + glutaconyl-1-CoA; acetyl-CoA + (R)-2-hydroxyglutarate -> acetate + (R)-2-hydroxyglutaryl-1-CoA; residue E-54 of the subunit GctB is directly involved in catalysis by formation of a CoASH ester intermediate
Inhibitors (-): NaBH4 (strong)
Variants: E54A (mutation in the subunit GctB, inactive mutant); E54A (0.02% as active as wild-type enzyme); E54D (mutation in the subunit GctB); E54D (above 7% as active as wild-type enzyme, mutant with changed catalytic mechanism without CoASH intermediate, the Escherichia coli strain producing mutant enzyme shows a lower growth rate and reduced amount of recombinant enzyme); E54Q (mutation in the subunit GctB); E54Q (mutant activity increases from 1% to almost 100% upon incubation with acetyl-CoA and glutaconate at 37°C within 40 h, the substrates induce the conversion of the mutant glutamine residue into the glutamate residue of the wild-type enzyme); E64A (mutation in the subunit GctB, 30% as active as wild-type enzyme)
Subunits: octamer (alpha4beta4, 4 * 36000 + 4 * 29000, GctA and GctB, SDS-PAGE)
Molecular weight: 29000 Da (alpha4beta4, 4 * 36000 + 4 * 29000, GctA and GctB, SDS-PAGE); 36000 Da (alpha4beta4, 4 * 36000 + 4 * 29000, GctA and GctB, SDS-PAGE)
Cloning: wild-type and mutant genes gctA and gctB encoding the two subunits GctA and GctB are cloned and expressed together in Escherichia coli XL1-Blue

Jacob, U.; Mack, M.; Clausen, T.; Huber, R.; Buckel, W.; Messerschmidt, A. Glutaconate CoA-transferase from Acidaminococcus fermentans: the crystal structure reveals homology with other CoA-transferases (1997), Structure, 5, 415-426.
Organisms: Acidaminococcus fermentans
Reaction and mechanism: acetyl-CoA + (E)-glutaconate = acetate + glutaconyl-1-CoA (ping-pong mechanism); acetyl-CoA + (E)-glutaconate = acetate + glutaconyl-1-CoA (reaction mechanism)
Natural substrates and products: acetyl-CoA + (R)-2-hydroxyglutarate <=> acetate + (R)-2-hydroxyglutaryl-CoA (in the course of glutamate fermentation)
Substrates and products: acetyl-CoA + (E)-glutaconate <=> acetate + glutaconyl-1-CoA; acetyl-CoA + (R)-2-hydroxyglutarate <=> acetate + (R)-2-hydroxyglutaryl-1-CoA; GCT structure, the active site is located at the interface of subunits A and B and is formed by loops of both subunits; catalytic residue is E-54 of subunit B, catalytic mechanism
Subunits: octamer (alpha4beta4, 4 * 35000 + 4 * 29000, structure and association of the subunits A and B)
Molecular weight: 29000 Da (alpha4beta4, 4 * 35000 + 4 * 29000, structure and association of the subunits A and B); 35000 Da (alpha4beta4, 4 * 35000 + 4 * 29000, structure and association of the subunits A and B); 260000 Da (heterooctamer GCT)
Crystal structure: recombinant GCT, expressed in Escherichia coli, sitting-drop vapour diffusion method
Cloning: GCT expression in Escherichia coli
Purification: recombinant GCT, expressed in Escherichia coli

Selmer, T.; Buckel, W. Oxygen exchange between acetate and the catalytic glutamate residue in glutaconate CoA-transferase from Acidaminococcus fermentans. Implications for the mechanism of CoA-ester hydrolysis (1999), J. Biol. Chem., 274, 20772-20778.
Organisms: Acidaminococcus fermentans
Reaction and mechanism: acetyl-CoA + (E)-glutaconate = acetate + glutaconyl-1-CoA (reaction mechanism)
Natural substrates and products: acetyl-CoA + (R)-2-hydroxyglutarate <=> acetate + (R)-2-hydroxyglutaryl-CoA (in the course of glutamate fermentation)
Substrates and products: acetyl-CoA + (R)-2-hydroxyglutarate <=> acetate + (R)-2-hydroxyglutaryl-1-CoA; glutaryl-CoA + acetate <=> glutarate + acetyl-CoA (exchange of oxygen atoms between the substrates and the catalytic residue betaE-54, exchange is site-specific, reversible and requires both substrates, catalytic mechanism); wild-type enzyme has significant hydrolase activity using acetyl-CoA as substrate, but no hydrolysis of glutaryl-CoA; catalytic residue is E-54 of subunit B, catalytic mechanism
Variants: E54A (mutation in the subunit GctB, inactive mutant); E54D (mutation in the subunit GctB); E54D (replacement of the catalytic glutamate by aspartate converts the mutant enzyme to a thiol ester hydrolase); E54N (mutation in the subunit GctB, inactive mutant); E54Q (mutation in the subunit GctB); E54Q (1% as active as wild-type enzyme, by incubating with both substrates for 20 h at room temperature, glutamine is completely converted to glutamate yielding a fully active CoA-transferase)
Subunits: octamer (alpha4beta4, 4 * 35573 + 4 * 29018, MALDI-TOF mass spectrometry)
Molecular weight: 29018 Da (alpha4beta4, 4 * 35573 + 4 * 29018, MALDI-TOF mass spectrometry); 35573 Da (alpha4beta4, 4 * 35573 + 4 * 29018, MALDI-TOF mass spectrometry)
pH optimum: 7 (assay at)
Temperature optimum: 25 °C (assay at, hydrolase activity); 37 °C (assay at, CoA-transferase activity)
Cloning: overexpression of wild-type and betaE54D mutant enzyme in Escherichia coli
Purification: recombinant wild-type and betaE54D mutant enzyme, expressed in Escherichia coli